Pathway: riboflavin biosynthesis
Organism: Citrobacter koseri (strain ATCC BAA-895 / CDC 4225-83 / SGSC4696)

Class: Cofactor biosynthesis

Sub-pathway: 2-hydroxy-3-oxobutyl phosphate from D-ribulose 5-phosphate
Step 1 of 1: 3,4-dihydroxy-2-butanone 4-phosphate synthase, gene ribB (CKO_04434), UniProt A8APS7, EC 4.1.99.12
  D-ribulose 5-phosphate = (2S)-2-hydroxy-3-oxobutyl phosphate + formate + H(+) [RHEA:18457]
  Cofactors: Mg(2+), Mn(2+)
  Function: Catalyzes the conversion of D-ribulose 5-phosphate to formate and 3,4-dihydroxy-2-butanone 4-phosphate.
  Evidence for the pathway: by sequence model

Sub-pathway: 5-amino-6-(D-ribitylamino)uracil from GTP
Step 1 of 4: GTP cyclohydrolase-2, gene ribA (CKO_01360), UniProt A8AG83, EC 3.5.4.25
  GTP + 4 H2O = 2,5-diamino-6-hydroxy-4-(5-phosphoribosylamino)-pyrimidine + formate + 2 phosphate + 3 H(+) [RHEA:23704]
  Cofactors: Zn(2+)
  Function: Catalyzes the conversion of GTP to 2,5-diamino-6-ribosylamino-4(3H)-pyrimidinone 5'-phosphate (DARP), formate and pyrophosphate.
  Evidence for the pathway: by sequence model

Sub-pathway: riboflavin from 2-hydroxy-3-oxobutyl phosphate and 5-amino-6-(D-ribitylamino)uracil
Step 1 of 2: 6,7-dimethyl-8-ribityllumazine synthase, gene ribH (CKO_02746), UniProt A8AK39, EC 2.5.1.78
  (2S)-2-hydroxy-3-oxobutyl phosphate + 5-amino-6-(D-ribitylamino)uracil = 6,7-dimethyl-8-(1-D-ribityl)lumazine + phosphate + 2 H2O + H(+) [RHEA:26152]
  Function: Catalyzes the formation of 6,7-dimethyl-8-ribityllumazine by condensation of 5-amino-6-(D-ribitylamino)uracil with 3,4-dihydroxy-2-butanone 4-phosphate. This is the penultimate step in the biosynthesis of riboflavin.
  Evidence for the pathway: by sequence model
